Organism: Saccharomyces cerevisiae S288C
Source: CYC2008 curated catalogue

Subunits:
- SPT15
- TAF1
- TAF10
- TAF11
- TAF12
- TAF13
- TAF14
- TAF2
- TAF3
- TAF4
- TAF5
- TAF6
- TAF7
- TAF8
- TAF9

Method: Affinity Capture-MS
References: PMID 15448131

Complex: transcription factor TFIID complex